LPS lipid A biosynthesis in Prochlorococcus marinus (strain MIT 9215)

Class: Bacterial outer membrane biogenesis

Member: Bifunctional protein GlmU, gene glmU (P9215_06931), UniProt A8G3X7, EC 2.7.7.23, 2.3.1.157
  alpha-D-glucosamine 1-phosphate + acetyl-CoA = N-acetyl-alpha-D-glucosamine 1-phosphate + CoA + H(+) [RHEA:13725]
  N-acetyl-alpha-D-glucosamine 1-phosphate + UTP + H(+) = UDP-N-acetyl-alpha-D-glucosamine + diphosphate [RHEA:13509]
  Cofactors: Mg(2+)
  Location: Cytoplasm
  Function: Catalyzes the last two sequential reactions in the de novo biosynthetic pathway for UDP-N-acetylglucosamine (UDP-GlcNAc). The C-terminal domain catalyzes the transfer of acetyl group from acetyl coenzyme A to glucosamine-1-phosphate (GlcN-1-P) to produce N-acetylglucosamine-1-phosphate (GlcNAc-1-P), which is converted into UDP-GlcNAc by the transfer of uridine 5-monophosphate (from uridine 5-triphosphate), a reaction catalyzed by the N-terminal domain.
  Evidence for the pathway: by sequence model
